MNXR201740: reaction in the MetaNetX namespace

Reaction: glutarate (MNXM1021) [side 1] + prostaglandin E2 (MNXM661) [side 2] = glutarate (MNXM1021) [side 2] + prostaglandin E2 (MNXM661) [side 1]
Mass and charge balanced. Transport between compartments.
Compounds:
- glutarate (MNXM1021; chebi:30921), C5H6O4, charge -2, SMILES O=C([O-])CCCC(=O)[O-]
- prostaglandin E2 (MNXM661; chebi:606564), C20H31O5, charge -1, SMILES CCCCC[C@H](O)/C=C/[C@H]1[C@H](O)CC(=O)[C@@H]1C/C=C\CCCC(=O)[O-]

The same reaction in each source database:
- Rhea 72495: prostaglandin E2(out) + glutarate(in) = prostaglandin E2(in) + glutarate(out)
